NAGPA-AS1 (Homo sapiens): relations recorded in Comparative Toxicogenomics Database

NAGPA-AS1 is affected by sunitinib [PMID 31533062].